Other signaling mechanisms regulated by RSV in a DCM heart
Resveratrol and Diabetic Cardiomyopathy: Focusing on the Protective Signaling Mechanisms. Yan-Jun Song, et al. Oxid Med Cell Longev. 2020;2020:7051845. PMC7094200, F3

Other signaling mechanisms regulated by RSV in a DCM heart. In high-glucose condition, RSV-induced cardioprotection can be divided into 6 parts: (1) RSV inhibits the TNF-α/NF-κB axis, subsequently suppressing iNOS and NADPH in cardiomyocytes, which finally decreases the ONOO− levels and the following oxidative stress. Moreover, the RSV-induced upregulated GSH-px and Nrf-2 also contribute to the antioxidative stress. (2) RSV also inhibits the TNF-α/NF-κB axis in vascular endothelial cells, thereby enhancing NO release and improving cardiac diastolic function. (3) RSV inhibits AT1R/MAPK and HMGB1/TLR4/RAGE pathways, thus conferring the anti-inflammatory effects in cardiomyocytes during hyperglycemia. (4) As for the antiapoptotic mechanisms, RSV activates the PI3K/Akt pathway and UCP2, which consequentially promotes the cytoplasm translocation of p-FoxO3a and inhibits the Cyto c release and MPTP opening, respectively. (5) Furthermore, RSV exerts antimetabolic effects via activating p-CoA and lipid accumulation in mitochondria. (6) In mCFs, RSV exerts antifibrotic effects via inhibiting the ROS/ERK/TGF-β pathway and activating PPARγ. Besides, RSV inhibits the FGF2 binding activity to FGFR and HSPG in mCF surface, which also reduces mCF proliferation in high-glucose condition.

Possible Homo sapiens genes, matched automatically to the figure's text: KEAP1, FGF2, TLR4, UCP2
